CD46: innate immunity interactions
Curated in InnateDB. Organism: Homo sapiens.

C3 interacts with CD46 (physical association). solid phase assay, epithelial cell, ovary cell line, PMID 10960475; solid phase assay, epithelial cell, ovary cell line, PMID 8666815
C3 physically interacts with CD46 (physical interaction). pull down, PMID 2141838; enzyme linked immunosorbent assay, PMID 23086448
CD46 interacts with C4B (physical association). solid phase assay, epithelial cell, ovary cell line, PMID 8666815
CD46 interacts with CD9 (physical association). coimmunoprecipitation, macrophage, polymorphonuclear cell, PMID 11858824; affinity chromatography technology, PMID 10741407
Cleavage reaction involving C3 and CD46 (protein cleavage; CD46 as cofactor, C3 as enzyme target). protease assay, PMID 11971006
Complex of 3 interactors (protein cleavage; CFI as enzyme, C3 as enzyme target, CD46 as cofactor). protease assay, PMID 2141838
Complex of 3 interactors (protein cleavage; CFI as enzyme, CD46 as cofactor, C4B as enzyme target). protease assay, PMID 1386357
GOPC interacts with CD46 (physical association). two hybrid, PMID 19837375; pull down, epithelial cell, embryonic kidney cell line, PMID 19837375
PTPN6 interacts with CD46 (physical association). coimmunoprecipitation, macrophage, polymorphonuclear cell, PMID 11858824
STAT3 interacts with CD46 (transcriptional regulation; CD46 dna). electrophoretic mobility supershift assay, epithelial cell, prostate cancer cell line, PMID 17699108; chromatin immunoprecipitation assays, epithelial cell, prostate cancer cell line, PMID 17699108
STK39 interacts with CD46 (physical association). anti bait coimmunoprecipitation, T cell, peripheral blood mononuclear cell, PMID 20694009